Regulon: IscR regulon
Organism: Tolumonas auensis DSM 9187
Source: RegPrecise 3
Regulator type: Transcription factor
Regulation mode: activator (repressor)
Size: 8 genes in 2 operons
Method: comparative genomics reconstruction; positions are relative to the first gene's start codon
Biological process: Iron-sulfur cluster biogenesis
Effector: Iron-sulfur cluster redox state
Regulator family: Rrf2
Regulator locus tag: Tola_2020
Regulog: IscR - Psychromonadaceae/Aeromonadales

Regulated operons:
Operon erpA
  Site: ATACTTGAACTGTTTAGTCAGGTAT at -94 (score 7)
  erpA (Tola_0580): ErpA, essential respiratory protein A / probable iron binding protein from the HesB_IscA_SufA family
Operon iscR-iscS-iscU-iscA-hscB-hscA-fdx
  Site: ATACTTGACTGAAAAAGTAGGACAT at -56 (score 6.1)
  iscR (Tola_2020): Iron-sulfur cluster regulator IscR
  iscS (Tola_2019): Cysteine desulfurase (EC 2.8.1.7), IscS subfamily
  iscU (Tola_2018): Iron-sulfur cluster assembly scaffold protein IscU
  iscA (Tola_2017): Iron binding protein IscA for iron-sulfur cluster assembly
  hscB (Tola_2016): Chaperone protein HscB
  hscA (Tola_2015): Chaperone protein HscA
  fdx (Tola_2014): ferredoxin, 2Fe-2S type, ISC system
